Organism: Arabidopsis thaliana
Source: PlantGSEA

Genes (14):
- AT2G25450 (2-oxoglutarate (2OG) and Fe(II)-dependent oxygenase superfamily protein)
- BCAT3 (branched-chain aminotransferase 3)
- CYP79F1 (cytochrome p450 79f1)
- CYP83A1 (cytochrome P450, family 83, subfamily A, polypeptide 1)
- FMO (Flavin-binding monooxygenase family protein)
- FMO GS-OX1 (flavin-monooxygenase glucosinolate S-oxygenase 1)
- FMO GS-OX2 (flavin-monooxygenase glucosinolate S-oxygenase 2)
- FMO GS-OX3 (flavin-monooxygenase glucosinolate S-oxygenase 3)
- FMO GS-OX4 (flavin-monooxygenase glucosinolate S-oxygenase 4)
- SOT16 (sulfotransferase 16)
- SOT17 (sulfotransferase 17)
- SOT18 (desulfo-glucosinolate sulfotransferase 18)
- SUR1 (Tyrosine transaminase family protein)
- UGT74B1 (UDP-glucosyl transferase 74B1)

Gene set: GLUCOSINOLATE_BIOSYNTHESIS_FROM_DIHOMOMETHIONINE
glucosinolate biosynthesis from dihomomethionine
Collection: other
